Pathway figure: Panax ginseng as a potential therapeutic for neurological disorders associated with COVID-19; Toward targeting inflammasome
Paper: Panax ginseng as a potential therapeutic for neurological disorders associated with COVID-19; Toward targeting inflammasome. Seo Won Shin, et al. J Ginseng Res. 2022 Oct 4 ;47(1):23-32. PMC9529349, F1
Automatic matches of the figure's words to Homo sapiens gene names (unchecked): MYD88, CASP1, NLRP3, GSDMD, TH

Caption: Molecular mechanisms of NLRP3 inflammasome activation caused by SARS-CoV-2 infection and therapeutic targets by P. ginseng-derived substances. The first step is priming, the TLRs–adaptor molecule MyD88 pathway, which stimulates pro-IL-1β and NLRP3 transcription via NF-kB activation. Stimulation of the caspase-8 protein complex by PAMPs or DAMPs can activate NF-kB transcription. The second step is NLRP3 inflammasome assembly. The cytosolic sensor molecule NLRP3, the adaptor protein ASC, and the effector molecule pro-caspase-1 constitute the NLRP3 inflammasome. When pro-caspase-1 turns into caspase-1, active caspase-1 leads to the maturation of IL-1β and promotes pyroptosis, a type of intrinsic inflammatory cell death. The NLRP3 inflammasome in microglia and astrocytes, activated by various external and endogenous stimuli, causes IL-1β maturation and pyroptosis. High levels of IL-1β bind to receptors of glial cells, neurons, macrophages, and endothelial cells. It interacts with other cytokines to activate Th-cell signaling, resulting in the aggravation of the inflammatory cascade within the CNS. Therapeutic targets for controlling NLRP3 inflammasome may be inhibited by P. ginseng-derived substances (PG); Red marks designate therapeutic targets where PG exhibit their regulatory effects. ASC, apoptosis-related speck-like protein containing a caspase recruitment domain; ATP, adenosine triphosphate; CARD, caspase activation and recruitment domain; DAMPs, damage-associated molecular pattern molecules; GSDMD, gasdermin D; GSDMD-NT, gasdermin-N domain of GSDMD; IL, interleukin; LRR, leucine-rich repeat NACHT (NOD), nucleotide binding and oligomerization domain; NF-κB, nuclear factor-κB; NLRP3, nucleotide-binding oligomerization domain-, leucine-rich repeat- and pyrin domain-containing 3; PAMPs, pathogen-associated molecular pattern molecules; PYD, pyrin-only domain; Th, T helper.
